Equation: 2-oxoglutarate + O2 + 2 H(+) = ethene + 3 CO2 + H2O
Participants:
- 2-oxoglutarate [2-oxoglutarate(2−)]: CHEBI:16810; formula C5H4O5, charge -2; SMILES O=C([O-])CCC(=O)C(=O)[O-]
- O2 [dioxygen]: CHEBI:15379; formula O2, charge 0; SMILES O=O
- 2 x H(+) [hydron]: CHEBI:15378; formula H, charge 1; SMILES [H+]
- ethene: CHEBI:18153; formula C2H4, charge 0; SMILES C=C
- H2O [water]: CHEBI:15377; formula H2O, charge 0; SMILES O
- 3 x CO2 [carbon dioxide]: CHEBI:16526; formula CO2, charge 0; SMILES O=C=O
Reaction SMILES (left to right): O=C([O-])CCC(=O)C(=O)[O-].O=O.[H+].[H+]>>C=C.O=C=O.O=C=O.O=C=O.[H]O[H]
Status: approved, chemically balanced.

Enzymes curated in Swiss-Prot (6 proteins, 6 organisms):
- Pseudomonas amygdali pv. sesami (Pseudomonas syringae pv. sesami): efe (Q9Z377)
- Pseudomonas cannabina: efe (Q7BS31)
- Pseudomonas savastanoi pv. glycinea (Pseudomonas syringae pv. glycinea): efe (Q7BS32)
- Pseudomonas savastanoi pv. phaseolicola (Pseudomonas syringae pv. phaseolicola): efe (P32021)
- Pseudomonas syringae pv. pisi: efe (Q9Z3T0)
- Ralstonia nicotianae (strain ATCC BAA-1114 / GMI1000) (Ralstonia solanacearum): efe (Q8XPV7)

Literature: PMID:1445325, PMID:1445291, PMID:1770346

Enzyme classification: EC 1.13.12.19, 2-oxoglutarate dioxygenase (ethylene-forming)
Gene Ontology function: GO:0102276 2-oxoglutarate oxygenase/decarboxylase (ethylene-forming) activity
Cross-references: MetaCyc RXN-12538; KEGG R09784
Rhea entry RHEA:31523.
